Olfr1329 (MGI:MGI:3031163)
Organism: Mus musculus
Type: Gene Ontology causal activity model

Annotated activities:
- Or10ak8 acts causally upstream of or within sensory perception of smell [sequence alignment: PMID 14611657]
- Or10ak8 acts causally upstream of or within G protein-coupled receptor signaling pathway [sequence alignment: PMID 14611657]
- Or10ak8 has olfactory receptor activity [sequence alignment: PMID 14611657]
Other statements:
- Or10ak8 (located in membrane) [sequence alignment: PMID 14611657]